Reaction class: C1x-C8x:*-*:C1x+C1z-C8x+C8y; C1x-C8x:*-*:C1x+C5x-C8x+C8y; C1z-C8y:C1y-*:C1x+C8y+O2x-C8x+C8y+O1a; C5x-C8y:*-*:C1x+C8y+O5x-C8x+C8y+O1a; O2x-O1a:C1y-*:C1z-C8y
KEGG reaction class RC02330 (atom-type changes at the reaction centre, the different atoms and the matched atoms)

Substrate-product pairs
- Cyclic dehypoxanthine futalosine / 1,4-Dihydroxy-6-naphthoate

Reactions
- Cyclic dehypoxanthine futalosine <=> 1,4-Dihydroxy-6-naphthoate + Glycerone (R08589)

Pathways
- Ubiquinone and other terpenoid-quinone biosynthesis (rn00130)
- Metabolic pathways (rn01100)
- Biosynthesis of secondary metabolites (rn01110)
- Biosynthesis of cofactors (rn01240)

Orthologs
- 5,8-dihydroxy-2-naphthoate synthase [EC:4.1.99.29] (K11785)
